A biochemical reaction

Equation:
Cyanidin 3-O-(6-O-p-coumaroyl)glucoside-5-O-glucoside + Malonyl-CoA <=> Malonylshisonin + CoA

Compounds:
  CoA (C00010, C21H36N7O16P3S)
  Malonyl-CoA (C00083, C24H38N7O19P3S)
  Cyanidin 3-O-(6-O-p-coumaroyl)glucoside-5-O-glucoside (C12096, C36H37O18)
  Malonylshisonin (C16299, C39H39O21)

Substrate-product pairs:
  CoA / Malonyl-CoA (RC00004)
  Cyanidin 3-O-(6-O-p-coumaroyl)glucoside-5-O-glucoside / Malonylshisonin (RC00041)

Pathways:
  Anthocyanin biosynthesis (map00942)
  Biosynthesis of secondary metabolites (map01110)

Name of this reaction: malonyl-CoA:cyanidin-3-O-(6-caffeoyl-beta-D-glucoside)-5-O-beta-D-glucoside 6'''-O-malonyltransferase
KEGG reaction R07910

Enzymes:
  anthocyanin 5-O-glucoside 6'''-O-malonyltransferase (EC 2.3.1.172)

Orthologs:
  anthocyanin 5-O-glucoside-6'''-O-malonyltransferase (5MaT1, K12934)

Comment:
  anthocyanin 5-O-glucoside 6'''-O-malonyltransferase
